chlorosalicylate degradation

Organisms with evidence: Pseudomonas moorei, Pseudomonas reinekei
Source: MetaCyc

Reactions in order:
1. 2 H+ + 5-chlorosalicylate + oxygen + NADH => 4-chlorocatechol + CO2 + H2O + NAD+ (EC 1.14.13.1; RXN-9914)
   enzyme: 5-chlorosalicylate 1-hydroxylase [Pseudomonas reinekei], encoded by salA (Q0VH44)
2. 2 H+ + 4-chlorosalicylate + oxygen + NADH => 4-chlorocatechol + CO2 + H2O + NAD+ (EC 1.14.13.1; RXN-9912)
   enzyme: 4-chlorosalicylate 1-hydroxylase [Pseudomonas reinekei], encoded by salA (Q0VH44)
3. 4-chlorocatechol + oxygen => 2 H+ + 3-chloro-cis,cis-muconate (EC 1.13.11.M6; RXN-9870)
   enzyme: 4-chlorocatechol 1,2-dioxygenase [Pseudomonas reinekei], encoded by salD (Q0VH42)
   enzyme: 4-chlorocatechol 1,2-dioxygenase [Ralstonia eutropha], encoded by tfdC (Reut_D6466)
   enzyme: 4-chlorocatechol 1,2-dioxygenase [Pseudomonas putida], encoded by clcA (P11451)
   enzyme: 4-chlorocatechol 1,2-dioxygenase [Pseudomonas sp. P51], encoded by tcbC (P27098)
   follows step 1
4. 3-chloro-cis,cis-muconate + H+ <=> (2R)-2-chloro-2,5-dihydro-5-oxofuran-2-acetate (EC 5.5.1.7; RXN-9892)
   enzyme: 3-chloro-cis,cis-muconate dehalogenase, gene not recorded (protein chloromuconate cycloisomerase subunit)
   enzyme: 3-chloro-cis,cis-muconate cycloisomerase [Pseudomonas knackmussii], encoded by clcB (Q706U0)
   enzyme: 2-chloro-2,5-dihydro-5-oxofuran-2-acetate lyase (decyclizing) [Pseudomonas reinekei], encoded by salC (Q4KPK2)
   enzyme: chloromuconate cycloisomerase [Ralstonia eutropha], encoded by tfdDII (Reut_D6474)
   enzyme: 3-chloro-cis,cis-muconate cycloisomerase [Pseudomonas sp. P51], encoded by tcbD (P27099)
   enzyme: 3-chloro-cis,cis-muconate cycloisomerase [Ralstonia eutropha], encoded by tfdDI (Reut_D6465)
5. (2R)-2-chloro-2,5-dihydro-5-oxofuran-2-acetate + H2O => 2 H+ + 2-maleylacetate + chloride (RXN-9913)
   enzyme: (+)-4-chloromuconolactone hydrolase, gene not recorded (protein trans-dienelactone hydrolase subunit); cofactors: Zn2+; inhibited by EDTA
   enzyme: (+)-4-chloromuconolactone hydrolase [Pseudomonas reinekei], encoded by ccaC
6. 2-maleylacetate + NAD(P)H + H+ => 3-oxoadipate + NAD(P)+ (EC 1.3.1.32; MALEYLACETATE-REDUCTASE-RXN)
   enzyme: maleylacetate reductase, encoded by pnpE (C1I208)
   enzyme: maleylacetate reductase [Burkholderia phenoliruptrix], encoded by tftE (Q45072)
   enzyme: 2-maleylacetate reductase [Ralstonia eutropha], encoded by tcpD (Q471H8)
   enzyme: maleylacetate reductase [Sphingobium japonicum], encoded by linF (SJA_C2-04820)
   enzyme: 2-maleylacetate reductase, encoded by clcE
   enzyme: maleylacetate reductase [Pseudomonas knackmussii], encoded by clcE (O30847)
   enzyme: maleylacetate reductase [Ralstonia eutropha], encoded by tfdFI (Reut_D6463)
   enzyme: maleylacetate reductase [Corynebacterium glutamicum], encoded by Cgl1159 (Q8NR93), Cgl3057 (Q8NL91)
   enzyme: maleylacetate reductase [Rhizobium sp. MTP-10005], encoded by graC (A1IIX4)
   enzyme: maleylacetate reductase [Rhodococcus jostii], encoded by tsdD (Q0SFL7)
   enzyme: maleylacetate reductase [Rhodococcus opacus], encoded by macA (O84992)
   enzyme: 2-maleylacetate reductase [Pseudomonas sp. P51], encoded by tcbF (P27101)
   enzyme: maleylacetate reductase [Sphingobium chlorophenolicum], encoded by pcpE (Q8KN40)
   enzyme: 2-maleylacetate reductase [Hydrogenophaga intermedia], encoded by MAR
7. (2R)-2-chloro-2,5-dihydro-5-oxofuran-2-acetate => protoanemonin + chloride + CO2 (RXN-9869)
   enzyme: (+)-4-chloromuconate cycloisomerase [Pseudomonas reinekei], encoded by salC (Q4KPK2)
   follows step 4

Genes (25): salA, salD, tfdC, clcA, tcbC, clcB, salC, tfdDII, tcbD, tfdDI, ccaC, pnpE, tftE, tcpD, linF, clcE, tfdFI, Cgl1159, graC, tsdD, macA, tcbF, pcpE, Cgl3057, MAR

Identifier: PWY-6107
Synonyms: chlorosalicylate degradation,4-chlorosalicylate degradation,5-chlorosalicylate degradation
Pathway class: Chloroaromatic Compound Degradation
Linked pathways: 3-oxoadipate -> 3-oxoadipate degradation
Expected taxonomic range: Bacteria
Key reactions: 4-chlorosalicylate monooxygenase
References: PMID 17172348, 18789896, 14617643, 11207732, 11423955

Summary:
Pseudomonas reinekei is the most abundant organism in a four-member community that was isolated by continuous culture enrichment based on the ability to grow on 4-chlorosalicylate as a sole carbon source [PMID 11207732]. When grown in monocultures, the organism can use salicylate, 4-chlorosalicylate and 5-chlorosalicylate as the sole source of carbon and energy. During growth on chlorosalicylates there is no expression of enzymes of the chlorocatechol pathway, but the strains shows a high level of trans-dienelactone hydrolase [PMID 11207732].

The pathway for degradation of chlorosalicylates by this strain comprises an interesting patchwork of enzymes known to be involved in the 3-oxoadipate pathway and in the chlorocatechol pathway, as well as trans-dienelactone hydrolase [PMID 14617643].

Chlorosalicylates are transformed by a salicylate 1-hydroxylase into 4-chlorocatechol, which is subject to ring cleavage by 4-methylcatechol 1,2-dioxygenase [multifunctional] to yield 3-chloro-cis,cis-muconate. The next enzyme in the pathway is muconate cycloisomerase I. This enzyme catalyzes the transformation of 3-chloro-cis,cis-muconate to protoanemonin, a dead-end metabolite that is rather toxic. However, this reaction proceeds via an intermediate - (2R)-2-chloro-2,5-dihydro-5-oxofuran-2-acetate. The enzyme trans-dienelactone hydrolase acts on this intermediate, converting it to 2-maleylacetate in high efficiency, and preventing protoanemonin formation. 2-maleylacetate is reduced to 3-oxoadipate by maleylacetate reductase [PMID 14617643], and the later is converted to TCA cycle intermediates (see 3-oxoadipate degradation).

The genes encoding the first three enzymes of this pathway were found in a single gene cluster that is expressed during growth on salicylate and chlorosalicylate [PMID 17172348]. Three three genes were cloned, and their products were purified and characterized. These enzymes proved to be highly adapted towards 4-methylsalicylate transformation, having the highest affinities to intermediates of methylsalicylate degradation [PMID 17172348]. The gene encoding trans-dienelactone hydrolase was discovered in a different part of the chromosome, and the purified protein was characterized as well [PMID 18789896].

In a different study of the degradation of two monochlorodibenzofurans by a bacterial consortium, it was found that one organism degraded the monochlorodibenzofurans to chlorosalicylates, which were excreted, while another organism, identified as Pseudomonas moorei, mineralized the released chlorosalicylates by a pathway that included 4-chlorocatechol and protoanemonin [PMID 11423955]. Since no enzyme that can degraded protoanemonin is known, it is possible that it was only a byproduct, and that the degradation proceeded via the pathway described here [PMID 14617643].
